Pathway figure: Kla of DNA repair factors in therapy resistance
Paper: Protein lactylation: a metabolic signal driving cancer therapy resistance. Silvia D’amico, et al. Cell Death Discov. 2026;12(NA). PMC13181098, F3
Automatic matches of the figure's words to Homo sapiens gene names (unchecked): RAD50, MRE11, BARD1, RAD51, BRCA1, BRCA2, BLM, TOP3A, AARS1, XRCC4, LIG4, XRCC1, LIG3, POLB

Caption: a Kla influences several key steps within the HR repair pathway. Kla of MRE11 and NSB1 by CBP and TIP60, respectively, is required for MRN complex formation, and the accumulation of HR repair proteins at the sites of DNA DSBs, ultimately facilitating DNA end resection and repair. GCN5-mediated Kla of RAD51 enhances HR repair and contributes to therapy resistance. Finally, BLM Kla inhibits its ubiquitination, thereby stabilizing the protein, and strengthening HR activity. b Kla of Ku proteins and XLF promotes NHEJ repair and chemoresistance in cancer. Both Ku70 and Ku80 undergo Kla modifications, however, the lactyl transferases responsible for these modifications have not yet been identified. In addition, the functional consequences of Ku protein Kla remain unclear, although it has been associated with radioresistance. Following GCN5 interaction and Kla, XLF shows increased binding to Ku80, resulting in greater XLF recruitment to DSBs and improved NHEJ efficiency. c XRCC1 Kla enhances the activity of the BER repair system. Lactylated XRCC1 exhibits an augmented binding affinity for importin α that facilitates its translocation to the nucleus and DNA repair capacity
